Thioctic Acid
organism not stated, Comparative Toxicogenomics Database, MeSH D008063

Thioctic Acid results in decreased expression of protein:
- IL16, IL2 (PMID 20927401)

Thioctic Acid results in increased phosphorylation of protein:
- LCK (PMID 20927401)

Thioctic Acid results in decreased activity of protein:
- POR (PMID 21932800)

Interactions in context:
- CAT protein promotes the reaction [[Potassium Dichromate co-treated with Thioctic Acid] results in increased abundance of [Hydroxyl Radical co-treated with Chromium]] (PMID 9028868)

Effects on cell and tissue processes:
- Thioctic Acid results in decreased cell population proliferation, in T-Lymphocytes (PMID 20927401)
- Thioctic Acid affects negative regulation of NF-kappaB transcription factor activity (PMID 15453632)
- Thioctic Acid affects negative regulation of nitric oxide biosynthetic process (PMID 15453632)
- Thioctic Acid results in increased positive regulation of cAMP-dependent protein kinase activity, in Tissues (PMID 18789599)
- Thioctic Acid results in increased positive regulation of mitochondrial membrane potential, in Tissues (PMID 18789599)
- Thioctic Acid results in increased positive regulation of oxygen metabolic process, in Tissues (PMID 18789599)
- Thioctic Acid results in increased positive regulation of p38MAPK cascade, in Tissues (PMID 18789599)
- Thioctic Acid results in decreased response to oxidative stress (PMID 17396066)
